Regulon: LexA regulon
Organism: Nakamurella multipartita DSM 44233
Source: RegPrecise 3
Regulator type: Transcription factor
Regulation mode: repressor
Size: 9 genes in 6 operons
Method: comparative genomics reconstruction; positions are relative to the first gene's start codon
Biological process: SOS response
Effector: DNA damage
Regulator family: LexA
Regulator locus tag: Namu_3979
Regulog: LexA - Frankineae/Propionibacterineae/Pseudonocardiaceae

Regulated operons:
- lexA. Sites: TCGAACGGACGTTCTA at -202 (score 5.1); TCGAACGTCTGCACGA at -186 (score 4.4); TCGAACGGGTGTTTGA at -123 (score 5.5). Genes: lexA (Namu_3979): SOS-response repressor and protease LexA (EC 3.4.21.88).
- PF02720. Site: GTGGACACCCGTTCGG at -49 (score 4). Genes: PF02720 (Namu_3157): HNH endonuclease.
- uvrD. Site: CCGAACAGGTGATCGA at -77 (score 5.2). Genes: uvrD (Namu_1258): ATP-dependent DNA helicase II.
- dnaB. Site: CAGAACACATGTCCGA at -98 (score 4.5). Genes: dnaB (Namu_5363): Replicative DNA helicase (EC 3.6.1.-).
- ruvC-ruvA-ruvB. Site: CTGGACAGGTGTTCGC at -85 (score 4). Genes: ruvC (Namu_3396): Crossover junction endodeoxyribonuclease RuvC (EC 3.1.22.4); ruvA (Namu_3395): Holliday junction DNA helicase RuvA; ruvB (Namu_3394): Holliday junction DNA helicase RuvB.
- recA-recX. Sites: TCGATCAGGCGCTGGA at -284 (score 3.9); TCGAACAGGTGTACGT at -132 (score 5). Genes: recA (Namu_3994): Recombinase A; recX (Namu_3993): Regulatory protein RecX.
